Relations of Homo sapiens CBX8 in Comparative Toxicogenomics Database, through Pathway Commons
This database curates links between chemicals and genes. Its gene-to-gene pairs are inferred by rule, often only because both genes are linked to the same chemical, so the cited papers may not show a direct effect.

CBX8 has its expression controlled by INS [PMID 28628672].
CBX8 is affected by 3-isobutyl-1-methyl-7H-xanthine [PMID 28628672]; FR900359 [PMID 37730182]; S-(1,2-dichlorovinyl)-L-cysteine [PMID 35811015]; aristolochic acid A [PMID 33212167]; arsenite(3-) [PMID 23974009]; benzo[a]pyrene [PMID 27901495]; bisphenol A [PMID 31601247]; bisphenol F [PMID 28628672]; caffeine [PMID 35688186]; cannabidiol [PMID 27918106]; copper(II) sulfate [PMID 19549813]; cypermethrin [PMID 36063984]; dexamethasone [PMID 28628672]; folic acid [PMID 21867686]; indometacin [PMID 28628672]; lipopolysaccharide [PMID 25890327, 35811015]; ribonucleotide; valproic acid [PMID 29154799].